Automatic matches of the figure's words to Homo sapiens gene names (unchecked): FADD, CFLAR, PAWR, HSPA5

Caption: Model for apoptosis by extracellular Par-4ER stress (a), induced by extracellular insults such as TRAIL, causes translocation of the Par-4-GRP78 complex from the ER to the plasma membrane (b). This leads to elevated expression of GRP78 and Par-4 at the plasma membrane (c), and secretion of Par-4 (d). Extracellular Par-4 binds to cell surface GRP78 (e), and induces yet more ER stress (f), thereby activating the loop for translocation of ER GRP78 to the plasma membrane, in an intracellular Par-4-dependent manner. Finally, ER stress involves up-regulation of the ER component phospho-PERK, and activation of caspase-8 in a PERK-dependent manner (g). Activation of caspase-8 is also dependent on activation of FADD. Collectively, these events lead to activation of caspase-3 and apoptosis. This model is not restricted to prostate cancer cells, as the key features were recapitulated in lung and cervical cancer cells ().
Paper: A Novel Extrinsic Pathway for Apoptosis by Tumor Suppressor Par-4. Ravshan Burikhanov, et al. Cell. 2009 Jul 23;138(2):377-388. PMC2774252, F6
Pathway figure: Model for apoptosis by extracellular Par-4ER stress (a), induced by extracellular insults such as TRAIL, causes translocation of the Par-4-GRP78 complex from the ER to the plasma membrane (b)
